L-arginine degradation via ADI pathway in Ralstonia pickettii (strain 12J)

Class: Amino-acid degradation

Sub-pathway: carbamoyl phosphate from L-arginine
Step 2 of 2: Ornithine carbamoyltransferase, gene arcB (Rpic_2830), UniProt B2UBA4, EC 2.1.3.3
  carbamoyl phosphate + L-ornithine = L-citrulline + phosphate + H(+) [RHEA:19513]
  Location: Cytoplasm
  Evidence for the pathway: by sequence model
